Reaction: 5-methylsulfanyl-2,3-dioxopentyl phosphate (MNXM162358) + O2 (MNXM735438) + H2O (WATER) = 2 H(+) (MNXM1) + 4-methylsulfanyl-2-oxobutanoate (MNXM276) + formate (MNXM39) + phosphate (MNXM9)
Mass and charge balanced.
Compounds:
- 5-methylsulfanyl-2,3-dioxopentyl phosphate (MNXM162358; chebi:58828), C6H9O6PS, charge -2, SMILES CSCCC(=O)C(=O)COP(=O)([O-])[O-]
- O2 (MNXM735438; chebi:15379), O2, charge 0, SMILES O=O
- H2O (WATER; mnx:WATER), H2O, charge 0, SMILES [H]O[H]
- H(+) (MNXM1; mnx:PROTON), H, charge 1, SMILES [H+]
- 4-methylsulfanyl-2-oxobutanoate (MNXM276; chebi:16723), C5H7O3S, charge -1, SMILES CSCCC(=O)C(=O)[O-]
- formate (MNXM39; chebi:15740), CHO2, charge -1, SMILES [H]C(=O)[O-]
- phosphate (MNXM9; chebi:43474), HO4P, charge -2, SMILES [H]OP(=O)([O-])[O-]

The same reaction in each source database:
- BiGG: Formate + 2 H+ + Phosphate + 2-keto-4-methylthiobutyrate = H2O H2O + O2 O2 + 2,3-diketo-5-methylthio-1-phosphopentane
- Rhea: 5-methylsulfanyl-2,3-dioxopentyl phosphate + O2 + H2O = 4-methylsulfanyl-2-oxobutanoate + formate + phosphate + 2 H(+)
- ModelSEED: H2O + O2 + 2,3-diketo5-methylthio-1-phosphopentane = Phosphate + Formate + 2 H+ + 4-methylthio 2-oxobutyrate
- VMH: Water + O2 + 2,3-diketo-5-methylthio-1-phosphopentane => 2 h + hydrogenphosphate + Formate + 2-keto-4-methylthiobutyrate

Names: 2,3-diketo-5-methylthio-1-phosphopentane degradation reaction; 2-3-diketo-5-methylthio-1-phosphopentanedegradationreaction; DKMPPD

Source identifiers: BiGG DKMPPD, Rhea 27922, ModelSEED rxn08348, VMH DKMPPD
MetaNetX MNXR126322
